cis-dec-3-enoyl-[acyl-carrier protein] (cpd15416) in ModelSEED biochemistry

formula C21H37N2O8PRS, charge -1, mass 509.0

Synonyms: cis-dec-3-enoyl-[acyl-carrier protein] (n-C10:1)

BiGG cdec3eACP

Formed in:
- (2E)-Decenoyl-[acp] <=> cis-dec-3-enoyl-[acyl-carrier protein] (rxn09280)
Consumed in:
- Malonyl-acyl-carrierprotein- + cis-dec-3-enoyl-[acyl-carrier protein] <=> CO2 + ACP + 3-oxo-cis-dodec-5-enoyl-[acyl-carrier protein] (rxn07997, EC 2.3.1.41)